An enzyme class
Reactions measured:
- H2O + Z-Phe-Leu-Ala-OH <-> Leu-Ala-OH + Benzyloxycarbonyl-Phe
- H2O + Benzyloxycarbonyl-Phe-Leu-Ala <-> Leu-Ala + Benzyloxycarbonyl-Phe
- H2O + Benzyloxycarbonyl-Ala-Leu-Ala <-> Leu-Ala + Benzyloxycarbonyl-Ala
- H2O + Benzyloxycarbonyl-Gly-Leu-Ala <-> Leu-Ala + Benzyloxycarbonyl-Gly
- H2O + Benzyloxycarbonyl-Val-Leu-Ala <-> Leu-Ala + Benzyloxycarbonyl-Val

EC 3.4.24.28, bacillolysin (SABIO-RK enzyme)
Other names: Bacillus metalloendopeptidase; Bacillus subtilis neutral proteinase; anilozyme P 10; Bacillus metalloproteinase; Bacillus neutral proteinase; megateriopeptidase
Class: Hydrolases > Acting on peptide bonds (peptide hydrolases) > Metalloendopeptidases